Estradiol-17beta 3-glucuronide (cpd03277) in ModelSEED biochemistry

formula C24H31O8, charge -1, mass 447.0; SMILES C[C@]12CC[C@@H]3c4ccc(O[C@@H]5O[C@H](C(=O)[O-])[C@@H](O)[C@H](O)[C@H]5O)cc4CC[C@H]3[C@@H]1CC[C@@H]2O; InChIKey MUOHJTRCBBDUOW-QXYWQCSFSA-M

Synonyms: 17beta-Estradiol 3-(beta-D-glucuronide); 17beta-estradiol 3-O-(beta-D-glucuronate); 17beta-hydroxyestra-1,3,5(10)-trien-3-yl beta-D-glucopyranosiduronate

KEGG C05503; ChEBI 136641; BiGG estradiolglc

Formed in:
- UDPglucuronate + Estradiol => UDP + H+ + Estradiol-17beta 3-glucuronide (rxn02217, EC 2.4.1.17)
Consumed in:
- 3-phosphoadenylylsulfate + Estradiol-17beta 3-glucuronide <=> Adenosine 3-5-bisphosphate + H+ + 17beta-estradiol 3-O-(3-sulfo-beta-D-glucuronate) (rxn56579)